# regulatory protein NirQ (nirQ, PA0520)

Organism: Pseudomonas aeruginosa PAO1
Location: Cytoplasmic
Specific function: ATP binding, ATPase activity